Automatic matches of the figure's words to Homo sapiens gene names (unchecked): EGFR, MLST8, RPS6

Caption: Signaling from growth factor receptors such as EGFR or a nutrient rich environment leads to an activation of the mTOR-pathway, while nutrient depletion inhibits signaling. The mTORC1-complex consists of the mTOR-protein itself and the subunits raptor (regulatory associated protein of mTOR), mLST8 (mammalian lethal with sec thirteen 8) and PRAS40 (proline-rich Akt1 substrate 1). Activation of the pathway leads to phosphorylation of the ribosomal protein S6 at phospho-sites Ser235/236 and Ser240/244 by the S6-kinase (S6K). Additionally, the translational repressor 4EBP1 (eukaryotic initiation factor 4E binding protein-1) is phosporylated at Thr37/Thr46, thereby relieving its translational inhibition and promoting translation especially of mRNAs with a TOP motif []. First generation mTORC1-inhibitors are rapamycin and its derivatives temsirolimus and everolimus. Mechanistically these compounds bind the intracellular adaptor protein FKBP12 to form an allosteric mTORC1 inhibitory complex. 4EBP1 phosphorylation though mTORC1-dependent is largely resistant to the mTORC1 inhibitor rapamycin and its derivatives. Recently, ATP-competitive mTORC (2nd generation) inhibitors like torin1 and torin2 which are efficient in dephosphorylating 4EBP1 have been developed [].
Paper: Immunohistochemical Assessment of Phosphorylated mTORC1-Pathway Proteins in Human Brain Tumors. Patrick N. Harter, et al. PLoS One. 2015;10(5):e0127123. PMC4437987, F1
Pathway figure: Immunohistochemical Assessment of Phosphorylated mTORC1-Pathway Proteins in Human Brain Tumors
